GDP-6-deoxy-D-manno-heptose biosynthesis (MetaCyc pathway; reactions matched in BKMS-react)

-  (EC 4.2.1): GDP-D-glycero-alpha-D-manno-heptose = GDP-4-dehydro-6-deoxy-alpha-D-lyxo-heptose + H2O
   note: natural substrates
   ids: MetaCyc RXN-16160
-  (EC 1.1.1): GDP-4-dehydro-6-deoxy-alpha-D-lyxo-heptose + NADPH + H+ = GDP-6-deoxy-alpha-D-manno-heptose + NADP+
   note: natural substrates
   ids: MetaCyc RXN-16164
-  (EC 1.1.1): GDP-4-dehydro-6-deoxy-alpha-D-lyxo-heptose + NADH + H+ = GDP-6-deoxy-alpha-D-manno-heptose + NAD+
   note: natural substrates
   ids: MetaCyc RXN-16164_WOP
Gene names in square brackets are Swiss-Prot proteins with that EC number.